MNXR166307: [methionine synthase] reductase

Reaction: 2 methylcob(III)alamin-[methionine synthase] + 2 S-adenosyl-L-homocysteine + NADP(+) = 2 cob(II)alamin-[methionine synthase] + 2 S-adenosyl-L-methionine + NADPH
Not balanced or not checked.
EC numbers: 1.16.1.8 ([methionine synthase] reductase)

The same reaction in each source database:
- Rhea 23908: 2 methylcob(III)alamin-[methionine synthase] + 2 S-adenosyl-L-homocysteine + NADP(+) + H(+) = 2 cob(II)alamin-[methionine synthase] + 2 S-adenosyl-L-methionine + NADPH
